Pathway figure: Late‐stage DMD skeletal muscle transcriptomic changes in TGFB signalling pathway
Paper: Late‐Stage Skeletal Muscle Transcriptome in Duchenne Muscular Dystrophy Shows a BMP4‐Induced Molecular Signature. Hanna Sothers, et al. J Cachexia Sarcopenia Muscle. 2025 Aug;16(4). PMC12245985, F7
Candidate Homo sapiens genes, from OCR of the figure and alias matching: TGFB1, DMD, BMP4, SERPING1, SFRP4, HCAR2, SMAD1, SMAD5, UNC13C, TP53, SMAD4, ADAM12

Caption: Model of late‐stage DMD skeletal muscle transcriptomic changes in TGFβ signalling pathway. Blue text indicates disease processes or canonical pathway. Purple text indicates BMP4‐induced regulation. SERPING1 and TP53 were identified as a key hub gene and an upstream regulator, respectively. Arrows and lines indicate activation (green) or inhibition (red). Illustration created in Biorender
